Simplified diagrams of putative signaling pathways responsible for the different migration patterns (i.e
Migration pattern, actin cytoskeleton organization and response to PI3K-, mTOR-, and Hsp90-inhibition of glioblastoma cells with different invasive capacities. Simon Memmel, et al. Oncotarget. 2017 Jul 11;8(28):45298-45310. PMC5542187, F5

Simplified diagrams of putative signaling pathways responsible for the different migration patterns (i.e. directionally persistent vs. random) of control DK-MG (A) and SNB19 (B) cells, as well as for the cell line-specific effect of the PI3K/mTOR inhibitor PI-103 on cell migration (C) and (D). In contrast to DK-MG cells, the PTEN-mutated SNB19 cells express constitutively activated PI3K- and ERK-pathways which favor migration and invasion of these cells. Besides this, the protein p53 is mutated in SNB19 cells, which might also influence their migration phenotype, e.g. increased expression of RhoA, Cdc42 and Rac1/2/3. Incubation of SNB19 cells with PI-103 for 24 h (D) leads to a rebound activation of the PI3K/AKT/mTOR pathway, most likely due to inhibition of the negative feedback loop mediated by ribosomal protein S6, resulting in mostly unaltered motility. In contrast, in PI-103-treated DK-MG cells, which lost their motility, the expression of p-AKT remained almost undetectable. The diagram is based on the data presented in Figures – and and , and also includes data published elsewhere [, , , ]. Non-determined proteins are marked with dashed lines. The symbols ↑ and ↓ denote, respectively, increased and decreased protein expression levels compared to corresponding control cells (A, B), as detected by Western blot analysis shown in Figure . (For detail, see the Discussion section.)

Possible Homo sapiens genes, matched automatically to the figure's text: MDM2, MTOR, RHOA, CDC42, TRAC
